Transcription factor: MLXIPL (MLX interacting protein like)
Species: Homo sapiens
Database: CollecTRI
Content: signed transcription factor to target gene interactions collected from curated and text-mined resources

Activated targets (14):
- FASN (fatty acid synthase): ExTRI, NTNU curated; PMID 17716660, 20100709, 21453770, 22382520
- ACACA (acetyl-CoA carboxylase alpha): ExTRI, NTNU curated, SIGNOR; PMID 15496471, 17716660, 20100709, 20139635, 21453770
- GCGR (glucagon receptor): ExTRI, NTNU curated; PMID 22198437
- CREBBP (CREB binding lysine acetyltransferase): GEREDB (sign from the factor's usual mode); PMID 19631660
- ELOVL6 (ELOVL fatty acid elongase 6): SIGNOR; PMID 27524233
- PNPLA3 (patatin like domain 3, 1-acylglycerol-3-phosphate O-acyltransferase): ExTRI, NTNU curated; PMID 22338072
- FGF21 (fibroblast growth factor 21): ExTRI, GEREDB, NTNU curated; PMID 19660458
- KHK (ketohexokinase): ExTRI, NTNU curated; PMID 23112875
- PPARG (peroxisome proliferator activated receptor gamma): GEREDB; PMID 18620774
- KLF10 (KLF transcription factor 10): ExTRI, NTNU curated (sign from the factor's usual mode); PMID 21856285
- PKLR (pyruvate kinase L/R): ExTRI, NTNU curated; PMID 10092507, 11470916, 12087089, 16644726, 17341548, 19406844, 19631660, 20100709, 20382893, 21453770, 22338092, 23530060
- FAS (Fas cell surface death receptor): GEREDB, SIGNOR; PMID 15496471, 16800817, 20416398
- TXNIP (thioredoxin interacting protein): ExTRI, NTNU curated, TRRUST; PMID 19411249, 22194917, 22338092, 22382520, 22442301, 23803610, 24037087
- SLC2A4 (solute carrier family 2 member 4): ExTRI, NTNU curated (sign from the factor's usual mode); PMID 23831548

Repressed targets (2):
- PPARA (peroxisome proliferator activated receptor alpha): ExTRI, GEREDB, NTNU curated; PMID 16936198, 21282101
- ARNT (aryl hydrocarbon receptor nuclear translocator): ExTRI, NTNU curated; PMID 19833882
